Organism: Arabidopsis thaliana
Source: PlantGSEA

Genes (14):
AT2G37700, CYP96A15, FAR1, CER1, FAR6, FAR8, FAR4, WSD1, AT1G02190, CER4, FAR5, FAR7, MS2, CER3

Gene set: CUTICULAR_WAX_BIOSYNTHESIS
cuticular wax biosynthesis
Collection: other
